3,4-Dichloro-N-methyl-N-(2-(1-pyrrolidinyl)-cyclohexyl)-benzeneacetamide, (trans)-Isomer
Homo sapiens, Comparative Toxicogenomics Database, MeSH D019900

3,4-Dichloro-N-methyl-N-(2-(1-pyrrolidinyl)-cyclohexyl)-benzeneacetamide, (trans)-Isomer results in increased phosphorylation of protein:
- GRPR (PMID 29669290)

3,4-Dichloro-N-methyl-N-(2-(1-pyrrolidinyl)-cyclohexyl)-benzeneacetamide, (trans)-Isomer affects the localization of protein:
- PRKCD (PMID 29669290)

Interactions in context:
- bisindolylmaleimide inhibits the reaction [3,4-Dichloro-N-methyl-N-(2-(1-pyrrolidinyl)-cyclohexyl)-benzeneacetamide, (trans)-Isomer results in increased phosphorylation of GRPR protein] (PMID 29669290)
- 3,4-Dichloro-N-methyl-N-(2-(1-pyrrolidinyl)-cyclohexyl)-benzeneacetamide, (trans)-Isomer binds to and results in increased activity of OPRK1 protein (PMID 27192616)
- 7-hydroxymitragynine inhibits the reaction [3,4-Dichloro-N-methyl-N-(2-(1-pyrrolidinyl)-cyclohexyl)-benzeneacetamide, (trans)-Isomer binds to and results in increased activity of OPRK1 protein] (PMID 27192616)
- mitragynine inhibits the reaction [3,4-Dichloro-N-methyl-N-(2-(1-pyrrolidinyl)-cyclohexyl)-benzeneacetamide, (trans)-Isomer binds to and results in increased activity of OPRK1 protein] (PMID 27192616)
- 1-(6-((3-methoxyestra-1,3,5(10)-trien-17-yl)amino)hexyl)-1H-pyrrole-2,5-dione inhibits the reaction [3,4-Dichloro-N-methyl-N-(2-(1-pyrrolidinyl)-cyclohexyl)-benzeneacetamide, (trans)-Isomer affects the localization of PRKCD protein] (PMID 29669290)
